Organism: Homo sapiens
Source: CollecTRI2
Regulator class: candidate transcription cofactor
Content: signed links from curated resources and from text mining of abstracts (ExTRI2); counts in brackets are statements of an increase or a decrease

Activated targets (4):
- BTG2 (BTG anti-proliferation factor 2): ExTRI2; PMID 31819167
- IGF1 (insulin like growth factor 1): ExTRI2; PMID 26402843
- MIR23A (microRNA 23a): ExTRI2 (3 up, 0 down); PMID 34249436
- WNT7B (Wnt family member 7B): ExTRI2 (3 up, 0 down); PMID 36517590

Repressed targets (2):
- IGFBP1 (insulin like growth factor binding protein 1): ExTRI2; PMID 26402843
- IGFBP2 (insulin like growth factor binding protein 2): ExTRI2; PMID 26402843

Targets with no sign in the literature, given a positive sign by the database's default rules (2):
- C1GALT1 (core 1 synthase, glycoprotein-N-acetylgalactosamine 3-beta-galactosyltransferase 1): ExTRI2; PMID 35864552
- TRAF5 (TNF receptor associated factor 5): ExTRI2; PMID 34249436

Regulator: HP1BP3 (heterochromatin protein 1 binding protein 3)
